iAM_Pb448: Porphyrin and chlorophyll metabolism
Organism: Plasmodium berghei
8 reactions and 5 genes.
The model file names no subsystems; reactions are grouped by the subsystem or pathway that their identifiers have in BiGG, VMH, KEGG or MetaCyc, so a group may be only a fragment of its pathway.

1. Porphobilinogen synthase (PPBNGS_h), EC 4.2.1.24
   2 5-Amino-4-oxopentanoate → 2 H2O + H+ + Porphobilinogen  (chloroplast)
   Genes: PBANKA_130410

2. Porphobilinogen deaminase (PPBNGD), EC 2.5.1.61, 4.3.1.8
   H2O + 4 Porphobilinogen → Hydroxymethylbilane + 4 Ammonium  (chloroplast)
   Genes: PBANKA_060800

3. Uroporphyrinogen I synthase (UPP1S)
   Hydroxymethylbilane → H2O + Uroporphyrinogen I  (chloroplast)

4. Uroporphyrinogen decarboxylase (uroporphyrinogen I) (UPPDC2_1), EC 4.1.1.37
   4 H+ + Uroporphyrinogen I → 4 CO2 + Coproporphyrinogen I  (chloroplast)
   Genes: PBANKA_010590

5. Uroporphyrinogen III synthase (UPP3S_1), EC 4.2.1.75
   Hydroxymethylbilane → H2O + Uroporphyrinogen III  (chloroplast)
   Genes: PBANKA_060800

6. Uroporphyrinogen decarboxylase (uroporphyrinogen III) (UPPDC1_1), EC 4.1.1.37
   4 H+ + Uroporphyrinogen III → 4 CO2 + Coproporphyrinogen III  (chloroplast)
   Genes: PBANKA_010590

7. Heme O synthase  mitochondrial (HEMEOSm), EC 2.5.1.-
   Farnesyl diphosphate + H2O + Protoheme → Heme O + Diphosphate  (mitochondria)
   Genes: PBANKA_123410

8. Heme O monooxygenase  mitochondrial (HEMEOMOm)
   Heme O + NADH + O2 → H2O + Heme A + NAD+  (mitochondria)
   Genes: PBANKA_100980